Dexamethasone (part 41 of 41)
Homo sapiens, Comparative Toxicogenomics Database, MeSH D003907

- Dexamethasone promotes the reaction [Cocaine results in increased regulation of heart rate], in Cardiovascular System (PMID 10780258)
- Dexamethasone results in decreased regulation of heart rate, in Cardiovascular System (PMID 15769980)
- Dexamethasone results in increased regulation of heart rate, in Cardiovascular System (PMID 10780258)
- Dexamethasone inhibits the reaction [TNFSF10 protein affects regulation of mitochondrial membrane potential], in Thymus Gland, Tumor Cells, Cultured (PMID 17070682)
- Mifepristone inhibits the reaction [Dexamethasone affects regulation of mitochondrial membrane potential], in Bone Marrow Cells, Cell Line, Tumor (PMID 21244764)
- Mifepristone inhibits the reaction [Dexamethasone inhibits the reaction [TNFSF10 protein affects regulation of mitochondrial membrane potential]], in Thymus Gland, Tumor Cells, Cultured (PMID 17070682)
- Dexamethasone results in decreased renal sodium excretion, in Urine (PMID 2995143)
- Dexamethasone results in increased renal sodium excretion, in Urine (PMID 3015796, 7554322)
- Dexamethasone results in increased response to arsenic-containing substance, in Placenta, Cell Line, Tumor (PMID 33129825)
- [Dexamethasone results in increased response to arsenic-containing substance] which affects the activity of NR3C1 protein, in Placenta, Cell Line, Tumor (PMID 33129825)
- Dexamethasone inhibits the reaction [[REN protein co-treated with AGT protein] results in increased response to oxidative stress], in Kidney (PMID 12414515)
- Dexamethasone inhibits the reaction [Sevoflurane results in increased response to oxidative stress], in Neutrophils (PMID 16678324)
- Dexamethasone results in increased trabecular meshwork development, in Trabecular Meshwork, Cells, Cultured (PMID 28214551)
- Dexamethasone results in decreased transepithelial water transport, in Kidney Tubules, Proximal, Cell Line, Transformed (PMID 31076804)
- Dexamethasone results in increased triglyceride biosynthetic process, in Cells, Cultured (PMID 24418828)
- Dexamethasone results in increased triglyceride biosynthetic process, in Adipocytes (PMID 24418828)
- Dexamethasone results in increased vasoconstriction, in Cerebrum, Blood Vessels (PMID 4058751)
- Dexamethasone results in increased vasoconstriction, in Forearm (PMID 15802370)
- Prazosin affects the reaction [Dexamethasone results in increased vasoconstriction], in Forearm (PMID 15802370)
- Yohimbine inhibits the reaction [Dexamethasone results in increased vasoconstriction], in Forearm (PMID 15802370)
- Dexamethasone inhibits the reaction [Nitroglycerin results in increased vasodilation], in Cardiovascular System (PMID 15769980)
